Subunit: LIMS1
Organism: Homo sapiens

Complexes listed under this subunit:
LIMS1 x2, RSU1 x2 [PDB; PDB:7d2s, PDB:7d2u, PDB:7lt9, PDB:7d2t]